This schematic diagram depicts the core amino acid metabolic reprogramming and interconnected regulatory networks driving hepatocellular carcinoma (HCC) progression
Amino Acid Metabolism in Chronic Liver Disease: from Pathogenic Driver to Therapeutic Target. Yingchen Huang, et al. Int J Biol Sci. 2026;22(7). PMC13086007, F3

This schematic diagram depicts the core amino acid metabolic reprogramming and interconnected regulatory networks driving hepatocellular carcinoma (HCC) progression. Key amino acids (lysine, methionine, arginine, cystine, tryptophan, glutamine, aspartate, proline, BCAAs) modulate HCC malignant phenotypes. Glutamine is avidly taken up by HCC cells via SLC1A5/SLC38A1 transporters, and hydrolyzed to glutamate by GLS; glutamate further participates in the TCA cycle (via GLUD-mediated conversion to α-KG) or acts as a signaling molecule to activate calcium-dependent PLC-γ/PKC pathway (through NR2B) and promote CCL2 expression, thereby recruiting tumor-associated macrophages. Tryptophan catabolism (catalyzed by IDO1/IDO2) generates metabolites that activate AhR, suppressing T cell function and fostering an immunosuppressive microenvironment; methionine metabolism (regulated by MAT2A) produces SAMe to drive histone methylation, while also enhancing CD8+ T cell cytotoxicity via inhibiting NR1I2/PCSK9 signaling.Cystine uptake through SLC7A11 supports GSH synthesis, which collaborates with GPX4 to inhibit ferroptosis; BCAAs are transported via SLC7A5/SLC3A2 (LAT1) and regulate HCC survival under nutrient stress through AMPK/mTOR pathway or BCKDH-mediated catabolism to replenish the TCA cycle. Arginine (transported by SLC7A1) activates mTORC1/S6K1 signaling, with ASS1 expression dictating arginine auxotrophy or nitric oxide production; lysine uptake by HCC via SLC3A2 induces T cell lysine deficiency, reducing STAT3 levels and impairing T cell function. Oncogenic signaling pathways (Wnt/β-catenin, PI3K/Akt, HIF-1α, c-Myc) and key enzymes (GOT2, PYCR1, ALDH18A1, ACC) synergistically regulate amino acid metabolism, while processes such as macropinocytosis (under nutrient starvation) and proline-driven extracellular matrix (ECM) production further support HCC progression

Text mining of the figure suggests these Homo sapiens genes: STAT3, AHR, SLC3A2, SLC7A1, PCSK9, SLC38A1, SLC1A5, ASS1, SLC7A11, MAT2A, GPX4, IDO1, ATP9A, IDO2, GLS, MTOR, CCL2, ALDH18A1, GOT2, PYCR1, SLC7A5
